Organism: Homo sapiens
Specific function: Rho GTPase-activating protein involved in the signal transduction pathway that regulates endothelial cell capillary tube formation during angiogenesis. Acts as a GTPase activator for the RAC1 by converting it to an inactive GDP-bound state. Inhibits RAC1-dependent lamellipodia formation. May also play a role in transcription regulation via its interaction with VEZF1, by regulating activity of the endothelin-1 (EDN1) promoter (By similarity).
Domains: PH (PF00169), RhoGAP (PF00620)

Gene Ontology
Biological process: cell differentiation; angiogenesis; signal transduction; regulation of small GTPase mediated signal transduction; activation of GTPase activity; regulation of postsynapse organization
Cellular component: glutamatergic synapse; cytosol; focal adhesion; nucleus
Molecular function: GTPase activator activity

References
PMID 14702039, PMID 15489334, PMID 15164054, PMID 17974005, PMID 23186163, PMID 15254788

Protein: Rho GTPase-activating protein 22 (gene ARHGAP22, UniProt Q7Z5H3, HMDBP13410); also called Rho-type GTPase-activating protein 22